A human signalling or metabolic network element (an asterisk marks a variant)

[Definition]
(Gefitinib,Erlotinib,Afatinib,Dacomitinib) -| EGFR*

[Steps]
1. (Gefitinib,Erlotinib,Afatinib,Dacomitinib) ((Gefitinib (JP19/USAN/INN), Erlotinib hydrochloride (JAN/USAN), Afatinib dimaleate (USAN), Dacomitinib (USAN))) inhibits EGFR*.

[Variants]
  1956v2  EGFR mutation in non-small cell lung cancer

[Perturbants]
  D01977  Gefitinib (first generation)
  D04023  Erlotinib (first generation)
  D09733  Afatinib (second generation)
  D10514  Dacomitinib (second generation)

[Genes]
  EGFR; epidermal growth factor receptor (GeneID 1956)

This network is First/second-generation tyrosine kinase inhibitor to EGFR mutation.
KEGG network element N10005, Homo sapiens
Type: Drug target

[References]
  Liao BC et al. Second and third-generation epidermal growth factor receptor tyrosine kinase inhibitors in advanced nonsmall cell lung cancer. Curr Opin Oncol 27:94-101 (2015) doi:10.1097/CCO.0000000000000164
  Sharma SV et al. Epidermal growth factor receptor mutations in lung cancer. Nat Rev Cancer 7:169-81 (2007) doi:10.1038/nrc2088
